Rasip1 (MGI:MGI:1917153)
Organism: Mus musculus
Type: Gene Ontology causal activity model

Annotated activities:
- Rasip1 acts causally upstream of or within positive regulation of cell population proliferation [sequence orthology: PMID 15031288]
- Rasip1 has small GTPase binding [sequence orthology: PMID 15031288]
Other statements:
- Rasip1 (located in Golgi apparatus) [sequence orthology: PMID 15031288]
- Rasip1 (located in perinuclear region of cytoplasm) [sequence orthology: PMID 15031288]